Sirolimus
Drosophila melanogaster, Comparative Toxicogenomics Database, MeSH D020123

Interactions in context:
- ATG1 gene mutant form inhibits the reaction [Sirolimus results in decreased susceptibility to Paraquat] (PMID 16497721)
- FOXO protein affects the susceptibility to Sirolimus (PMID 21443682)

Effects on cell and tissue processes:
- [FOXO protein affects the susceptibility to Sirolimus] which affects determination of adult lifespan (PMID 21443682)
